# N-Acetylmuramic acid alpha-1-phosphate
KEGG compound C21027
Also called: N-Acetylmuramate alpha-1-phosphate; MurNAc alpha-1-phosphate; N-Acetyl-alpha-D-muramate 1-phosphate

## Properties
Formula: C11H20NO11P
Exact mass: 373.0774
Mol weight: 373.25

## Reactions
N-Acetylmuramate + ATP <=> N-Acetylmuramic acid alpha-1-phosphate + ADP (R11024, EC 2.7.1.221)
N-Acetylmuramic acid alpha-1-phosphate + UTP <=> UDP-N-acetylmuramate + Diphosphate (R11025, EC 2.7.7.99)

## Pathways
Amino sugar and nucleotide sugar metabolism (map00520)
Metabolic pathways (map01100)
Biosynthesis of nucleotide sugars (map01250)

## Modules
UDP-MurNAc biosynthesis, anhMurNAc => UDP-MurNAc (M00996)

## Cross-references
PubChem: 254816252
PDB-CCD: 491[PDBj]
